Organism: Pseudomonas aeruginosa PAO1
Source: PAMDB

## Proteins
adenine deaminase (PA0148)

## Metabolites
Hydrogen ion; AMP; Water; NADH; NAD+; Ammonium; phosphate; Hypoxanthine; Xanthine; Uric acid; α-D-ribose-1-phosphate; Inosine; Adenosine

Pathway: adenosine nucleotides degradation II (SALVADEHYPOX-PWY)